Relations of Homo sapiens TOP1 in Comparative Toxicogenomics Database, through Pathway Commons
Gene-to-gene relations here were derived automatically, often by joining two papers through a shared chemical. They need not mean that one gene acts on the other.

TOP1 has its expression controlled by NOG [PMID 27188386].
TOP1 has its state changed by CES2 [PMID 11716702, 12171891, 15592324, 15655543, 16203781, 16271446].
TOP1 is affected by (+)-catechin [PMID 15465739]; 1-nitropyrene [PMID 19041380]; 17beta-estradiol [PMID 16514628, 22574217, 31614463]; 2,4,6-tribromophenol [PMID 31675489]; 2,4-dibromophenyl 2,4,6-tribromophenyl ether [PMID 31675489]; 3,3',5,5'-tetrabromobisphenol A [PMID 31675489]; 4-hydroxynon-2-enal [PMID 12419474]; 5-fluorouracil [PMID 16709241]; Bisphenol B [PMID 34186270]; Boswellic acid; Copper [PMID 20931265]; FR900359 [PMID 37730182]; Flavonoids analog [PMID 15465739, 18035473]; N(alpha)-methyl-L-tryptophan [PMID 31054353]; Nitidine [PMID 30132517]; Resveratrol [PMID 23557933, 26667767]; Selenium [PMID 19244175]; Vitamin E [PMID 19244175]; Zinc deficiency [PMID 18593933]; afimoxifene [PMID 16514628]; all-trans-retinoic acid [PMID 15498508]; anthra[1,9-cd]pyrazol-6(2H)-one [PMID 15923621]; anthracenes [PMID 7598737]; benzo[a]pyrene diol epoxide I [PMID 19150397]; berberine [PMID 23747414].
TOP1 is affected by betulinic acid [PMID 10860928]; bisphenol A [PMID 30903817, 31675489, 37567409]; caffeine [PMID 35688186]; camptothecin [PMID 7707314, 8383887, 9673414, 12097280, 18191106, 19201781 and 7 more]; chloroacetaldehyde [PMID 25596134]; cidofovir anhydrous [PMID 25596134]; ciprofloxacin [PMID 18191106]; cisplatin [PMID 21151649, 25596134]; copper(II) sulfate [PMID 19549813]; cyclosporin A [PMID 25562108]; decabromodiphenyl ether [PMID 31675489]; delphinidin [PMID 19182879]; dioxygen [PMID 25596134]; diuron [PMID 35967413]; dorsomorphin [PMID 27188386]; fulvestrant [PMID 16514628]; graphene oxide [PMID 33219560]; hydrogen peroxide [PMID 20044591]; ifosfamide [PMID 25596134]; indirubin [PMID 15056799]; irinotecan [PMID 11914913, 15292932, 21710981]; lapatinib [PMID 37788138]; lead(0) [PMID 28903495]; lipopolysaccharide [PMID 26667767]; menadione [PMID 20044591].
TOP1 is affected by methotrexate [PMID 24449571]; moxifloxacin [PMID 18191106]; nevadensin [PMID 34635930]; oleanolic acid [PMID 10860928, 26612655]; organometallic compound [PMID 21194615]; palbociclib [PMID 24549232]; palmatine [PMID 23747414]; polyphenol [PMID 15465739]; raloxifene hydrochloride [PMID 16514628]; ribonucleotide; seliciclib [PMID 24549232]; silicon dioxide [PMID 25895662]; tamibarotene [PMID 15498508]; tamoxifen [PMID 15604281]; tetrahydropalmatine [PMID 20109541]; thiosemicarbazone [PMID 20931265]; topotecan [PMID 15292932, 21710981, 23376119, 24549232]; trichostatin A [PMID 27188386]; urethane [PMID 28818685]; ursolic acid [PMID 10860928]; valproic acid [PMID 19101580, 20546886]; vorinostat [PMID 27188386].
TOP1 is in a complex with JUN.